# glucuronate isomerase
EC 5.3.1.12
Class: Isomerases > Intramolecular oxidoreductases > Interconverting aldoses and ketoses, and related compounds
Systematic name: D-glucuronate aldose-ketose-isomerase
Also called: uronic isomerase; uronate isomerase; D-glucuronate isomerase; uronic acid isomerase; D-glucuronate ketol-isomerase

Reaction
D-glucuronate = D-fructuronate

Reactions in KEGG
D-Galacturonate <=> D-Tagaturonate (R01983)
D-Glucuronate <=> D-Fructuronate (R01482)

Substrates
D-glucuronate

Products
D-fructuronate

Pathways
Pentose and glucuronate interconversions (map00040)
Metabolic pathways (map01100)

Comment
Also converts D-galacturonate to D-tagaturonate.

Orthologs
glucuronate isomerase (uxaC, K01812): E. coli uxaC

History
EC 5.3.1.12 created 1961

References
ASHWELL G et al. Uronic acid metabolism in bacteria. I. Purification and properties of uronic acid isomerase in Escherichia coli. J Biol Chem 235:1559-65 (1960) PMID:13794771
KILGORE WW and STARR MP. Catabolism of galacturonic and glucuronic acids by Erwinia carotovora. J Biol Chem 234:2227-35 (1959) PMID:14409051
